Receptor: HCAR1
Organism: Homo sapiens
Protein name: Hydroxycarboxylic acid receptor 1

Ligands in cell-cell communication lists:
D-Lactic acid: listed by MEBOCOST, MetaLinksDB; metabolite receptor; metabolite activation; PMID 25881750, 34093243, 30728759, 25425080, 33659884, 26677077
L-Lactic acid: listed by MEBOCOST, MetaLinksDB; metabolite receptor; metabolite activation; PMID 30728759, 31259764
AGT (Angiotensinogen): listed by NicheNet v1; predicted
APLN (Apelin): listed by NicheNet v1; predicted
C5 (Complement C5): listed by NicheNet v1; predicted
CCL19 (C-C motif chemokine 19): listed by NicheNet v1; predicted
CCL20 (C-C motif chemokine 20): listed by NicheNet v1; predicted
CCL21 (C-C motif chemokine 21): listed by NicheNet v1; predicted
CCL25 (C-C motif chemokine 25): listed by NicheNet v1; predicted
CCL27 (C-C motif chemokine 27): listed by NicheNet v1; predicted
CCL28 (C-C motif chemokine 28): listed by NicheNet v1; predicted
CCL5 (C-C motif chemokine 5): listed by NicheNet v1; predicted
CORT (Cortistatin): listed by NicheNet v1; predicted
CXCL10 (C-X-C motif chemokine 10): listed by NicheNet v1; predicted
CXCL11 (C-X-C motif chemokine 11): listed by NicheNet v1; predicted
CXCL12 (Stromal cell-derived factor 1): listed by NicheNet v1; predicted
CXCL13 (C-X-C motif chemokine 13): listed by NicheNet v1; predicted
CXCL16 (C-X-C motif chemokine 16): listed by NicheNet v1; predicted
CXCL2 (C-X-C motif chemokine 2): listed by NicheNet v1; predicted
CXCL3 (C-X-C motif chemokine 3): listed by NicheNet v1; predicted
CXCL5 (C-X-C motif chemokine 5): listed by NicheNet v1; predicted
CXCL6 (C-X-C motif chemokine 6): listed by NicheNet v1; predicted
CXCL9 (C-X-C motif chemokine 9): listed by NicheNet v1; predicted
GAL (Galanin peptides): listed by NicheNet v1; predicted
INSL5 (Insulin-like peptide INSL5): listed by NicheNet v1; predicted
LDHA (L-lactate dehydrogenase A chain): listed by Pavlicev 2017
NPY (Pro-neuropeptide Y): listed by NicheNet v1; predicted
Nicotinic acid: listed by MetaLinksDB; metabolite activation
PDYN (Proenkephalin-B): listed by NicheNet v1; predicted
PENK (Proenkephalin-A): listed by NicheNet v1; predicted
PF4 (Platelet factor 4): listed by NicheNet v1; predicted
PMCH (Pro-MCH): listed by NicheNet v1; predicted
PNOC (Prepronociceptin): listed by NicheNet v1; predicted
POMC (Pro-opiomelanocortin): listed by NicheNet v1; predicted
PPBP (Platelet basic protein): listed by NicheNet v1; predicted
PPY (Pancreatic polypeptide prohormone): listed by NicheNet v1; predicted
PYY (Peptide YY): listed by NicheNet v1; predicted
RLN3 (Relaxin-3): listed by NicheNet v1; predicted
SAA1 (Serum amyloid A-1 protein): listed by NicheNet v1; predicted
SST (Somatostatin): listed by NicheNet v1; predicted